Reaction class: C1x-C8x:*-*:C1y+C2y-C8y+C8y; C1y-C8y:*-*:C1x+C6a+N1x-C8x+C6a+N4x; C5x-C8y:*-*:C2x+C5x+O5x-C8x+C8y+O1a; C5x-C8y:*-*:C2x+C5x+O5x-C8x+C8y+O1a
KEGG reaction class RC00971 (atom-type changes at the reaction centre, the different atoms and the matched atoms)

## Substrate-product pairs
* L-Dopachrome / 5,6-Dihydroxyindole-2-carboxylate

## Reactions
* L-Dopachrome <=> 5,6-Dihydroxyindole-2-carboxylate (R03673)

## Pathways
* Tyrosine metabolism (rn00350)
* Metabolic pathways (rn01100)

## Orthologs
* dopachrome tautomerase [EC:5.3.3.12] (K01827)
* dopachrome tautomerase [EC:5.3.3.12] (K22203)
